Ortholog: putative restriction endonuclease
KEGG ortholog K07453

## Functional classification
* KEGG Orthology (KO) > Not Included in Pathway or Brite > Unclassified: genetic information processing > Replication and repair

## Genes in model organisms
* Pseudomonas aeruginosa PAO1: PA0820

## Cross-references
* COG: COG3183
